Text mining of the figure suggests these Homo sapiens genes: PPARA, FGF21, AKT2, GSK3B, FYN, NQO1

Caption: The mechanism of the protective effect of fenofibrate against diabetic nephropathy. Oxidative stress is a key pathogenic factor in the development of DN. Under diabetic conditions, glucose metabolism is impaired and excessive amounts of reactive oxygen species (ROS) are produced, which accumulate in the kidney and induce oxidative stress. Oxidative stress causes renal cellular injury and apoptosis, followed by inflammation and fibrosis, which ultimately leads to renal dysfunction. Our previous study showed that FF-induced renal protection from diabetes is mediated through an upregulation of FGF21, and this in turn stimulates Akt/GSK-3β/Fyn-mediated activation of the Nrf2 anti-oxidative pathway. The present study reveals that the protective effect of FF/FGF21 on DN is dependent on Akt2. The activation of the Akt2/GSK-3β/Fyn pathway increases the nuclear translocation of Nrf2 by inhibiting the nuclear accumulation of Fyn, and induces antioxidant gene expression. However, AMPK activation can also alleviate the metabolic defects, and both pathways prevent renal oxidative stress, inflammation, and remodeling.
Paper: The Role of Akt2 in the Protective Effect of Fenofibrate against Diabetic Nephropathy. Yanli Cheng, et al. Int J Biol Sci. 2020;16(4):553-567. PMC6990917, F8
Pathway figure: Mechanism of the protective effect of fenofibrate against diabetic nephropathy
